Possible Homo sapiens genes, matched automatically to the figure's text: KEAP1, MAF, MLKL
Possible Mus musculus genes, matched automatically to the figure's text: ti, Keap1, Maf, 106821731, Mlkl

Caption: The schematic of cardiovascular protective effects of TI in vitro. The mechanism of TI’s anti-oxidative effects and its effect on alleviating necroptosis in vitro was through Akt/Nrf2 and RIP1/RIP3/MLKL signaling pathways
Paper: Tanshinone I exerts cardiovascular protective effects in vivo and in vitro through inhibiting necroptosis via Akt/Nrf2 signaling pathway. Youqiong Zhuo, et al. Chin Med. 2021;16:48. PMC8240219, F9
Pathway figure: Tanshinone I exerts cardiovascular protective effects in vivo and in vitro through inhibiting necroptosis via Akt/Nrf2 signaling pathway
